Cdkn1b (cyclin dependent kinase inhibitor 1B)
Mus musculus, PhosphoSitePlus regulatory sites

Protein type: Cell cycle regulation; Inhibitor; Oncoprotein; Protein kinase, regulatory subunit
UniProt: P46414

Modified sites with a known effect (7):
- S10 phosphorylation: NVRVSNGsPSLERMD | function: protein stabilization; intracellular localization | process: cell cycle regulation; cell growth, induced; cell growth, altered | protein binding: CCNA1 (disrupted); CCNE1 (disrupted); CCND1 (disrupted) | note: interaction is in vivo, not in vitro (due to localization); neurite outgrowth | PMID 15010468; 15528185; 16391232; 20810788; 20837141; 21317921
- Y88 phosphorylation: RGSLPEFyYRPPRPP | function: molecular association, regulation | process: carcinogenesis, altered; cell growth, altered | protein binding: CK2A1 (disrupted) | PMID 28295363; 35597806
- T170 phosphorylation: QNKRANRtEENVSDG | function: intracellular localization | note: Cytoplasmic p27 is unable to inhibit Cdk2 kinase activity. | PMID 18701472
- S175 phosphorylation: NRTEENVsDGSPNAG | function: phosphorylation | note: induces phosphorylation at T183 | PMID 23602409
- S178 phosphorylation: EENVSDGsPNAGTVE | process: cell cycle regulation; cell growth, altered | PMID 12856081
- T183 phosphorylation: DGSPNAGtVEQTPKK | function: intracellular localization | process: carcinogenesis, induced; cell growth, induced | PMID 23602409
- T187 phosphorylation: NAGTVEQtPKKPGLR | function: ubiquitination | process: cell cycle regulation; apoptosis, altered; cell growth, induced; cell differentiation, induced; cell growth, altered | note: neurite outgrowth | PMID 11565035; 19966802; 20810788
